Relations of Homo sapiens ZNF92 in Comparative Toxicogenomics Database, through Pathway Commons

ZNF92 is affected by Gold [PMID 25523186]; Licochalcone B [PMID 33647349]; N(alpha)-methyl-L-tryptophan [PMID 31054353]; aflatoxin M1 [PMID 30928695]; benzo[a]pyrene [PMID 27901495]; bortezomib [PMID 20977926]; cisplatin [PMID 27392435]; copper(II) sulfate [PMID 19549813]; dicrotophos [PMID 28302478]; doxorubicin [PMID 29803840]; ethyl methanesulfonate [PMID 23649840]; formaldehyde [PMID 20655997, 23649840]; methyl methanesulfonate [PMID 23649840]; methylisothiazolinone [PMID 31629900]; perfluorooctane-1-sulfonic acid [PMID 27153767]; pinosylvin [PMID 23333577]; silicon dioxide [PMID 25895662]; sunitinib [PMID 31533062]; urethane [PMID 28818685]; valproic acid [PMID 23179753, 27188386, 28001369].